copper bis(3,5-diisopropylsalicylate)
Mus musculus, Comparative Toxicogenomics Database, MeSH C030865

Interactions in context:
- copper bis(3,5-diisopropylsalicylate) inhibits the reaction [SOD1 gene mutant form inhibits the reaction [Glucose results in increased secretion of INS1 protein]] (PMID 23795780)
- [copper bis(3,5-diisopropylsalicylate) co-treated with Glucose] results in increased expression of PDX1 protein (PMID 23795780)
- [copper bis(3,5-diisopropylsalicylate) co-treated with Glucose] results in increased expression of SLC2A2 protein (PMID 23795780)
- [copper bis(3,5-diisopropylsalicylate) co-treated with Glucose] results in increased expression of UCP2 protein (PMID 23795780)
